hyl-1 (Ceramide synthase hyl-1, G5ED45), Caenorhabditis elegans
============================================================

Lipid metabolism enzyme curated in SwissLipids (SLP:000000002). Curated reactions: 3.

- Fatty acyl-CoA + 15-methylhexadecasphinganine => H+ + CoA + Ceramide (iso-d17:0) [RHEA:34604]
- octadecasphinganine + tetradecanoyl-CoA => H+ + N-(tetradecanoyl)-sphinganine + CoA [RHEA:36572]
- hexacosanoyl-CoA + octadecasphinganine => H+ + N-(hexacosanoyl)-sphinganine + CoA [RHEA:33352]